ITGB1BP1 (integrin beta 1 binding protein 1)
Signalling relations curated in SPIKE. Organism: Homo sapiens.

- Interacts with: ITGB1 (IP) [PMID 16189514]; LRP2 (IP) [PMID 16713569]